Type: natural product, approved drug

Targets:
CB1 receptor [CNR1] (agonist, partial agonist; pKi 7.3-7.4; human; PMID 7565624, 8819477)
CB2 receptor [CNR2] (agonist, partial agonist; pKi 7.1-7.5; human; PMID 7565624, 8819477, 9379442, 8626625)
glycine receptor α1 subunit [GLRA1] (allosteric modulator, potentiation, selective; pEC50 5.5; human; ~1500% potentiation)
glycine receptor α2 subunit [GLRA2] (allosteric modulator, potentiation, selective; pEC50 6.0; human; ~230% potentiation)
glycine receptor α3 subunit [GLRA3] (allosteric modulator, potentiation, selective; pEC50 5.3; human; ~1500% potentiation)
GPR18 [GPR18] (agonist, full agonist; pEC50 6.0; human; PMID 21595653, 22014123)
GPR55 [GPR55] (agonist; pEC50 8.1; human; PMID 17876302)
TRPA1 [TRPA1] (activator, agonist, non-selective; pEC50 4.9; human; non-covalent; PMID 14712238)
TRPM8 [TRPM8] (channel blocker, non-selective; human)
TRPV2 [Trpv2] (activator, activation, non-selective; pEC50 4.8; rat; PMID 18550765)

Ligand: Δ9-tetrahydrocannabinol